Signalling family: Gap-junction-protein
Organism: Mus musculus
Source: NeuronChatDB

Ligand -> receptor pairs (+ joins subunits):
Gja1 -> Gja1
Gja3 -> Gja3
Gja4 -> Gja4
Gja5 -> Gja5
Gja6 -> Gja6
Gja8 -> Gja8
Gja10 -> Gja10
Gjb1 -> Gjb1
Gjb2 -> Gjb2
Gjb3 -> Gjb3
Gjb4 -> Gjb4
Gjb5 -> Gjb5
Gjb6 -> Gjb6
Gjc1 -> Gjc1
Gjc2 -> Gjc2
Gjc3 -> Gjc3
Gjd2 -> Gjd2
Gjd3 -> Gjd3
Gjd4 -> Gjd4
Gje1 -> Gje1

Ligand-side genes: Gja1 (Gap junction alpha-1 protein); Gja10 (Gap junction alpha-10 protein); Gja3 (Gap junction alpha-3 protein); Gja4 (Gap junction alpha-4 protein); Gja5 (Gap junction alpha-5 protein); Gja6 (Gap junction alpha-6 protein); Gja8 (Gap junction alpha-8 protein); Gjb1 (Gap junction beta-1 protein); Gjb2 (Gap junction beta-2 protein); Gjb3 (Gap junction beta-3 protein); Gjb4 (Gap junction beta-4 protein); Gjb5 (Gap junction beta-5 protein); Gjb6 (Gap junction beta-6 protein); Gjc1 (Gap junction gamma-1 protein); Gjc2 (Gap junction gamma-2 protein); Gjc3 (Gap junction gamma-3 protein); Gjd2 (Gap junction delta-2 protein); Gjd3 (Gap junction delta-3 protein); Gjd4 (Gap junction delta-4 protein); Gje1 (Gap junction epsilon-1 protein)
Receptor genes: Gja1 (Gap junction alpha-1 protein); Gja10 (Gap junction alpha-10 protein); Gja3 (Gap junction alpha-3 protein); Gja4 (Gap junction alpha-4 protein); Gja5 (Gap junction alpha-5 protein); Gja6 (Gap junction alpha-6 protein); Gja8 (Gap junction alpha-8 protein); Gjb1 (Gap junction beta-1 protein); Gjb2 (Gap junction beta-2 protein); Gjb3 (Gap junction beta-3 protein); Gjb4 (Gap junction beta-4 protein); Gjb5 (Gap junction beta-5 protein); Gjb6 (Gap junction beta-6 protein); Gjc1 (Gap junction gamma-1 protein); Gjc2 (Gap junction gamma-2 protein); Gjc3 (Gap junction gamma-3 protein); Gjd2 (Gap junction delta-2 protein); Gjd3 (Gap junction delta-3 protein); Gjd4 (Gap junction delta-4 protein); Gje1 (Gap junction epsilon-1 protein)